Organism: Homo sapiens
Category: Metabolite Pathway / Drug Action

Description:
Olopatadine is a histamine H1 antagonist used to treat allergic conjunctivitis and rhinitis. H1-antihistamines interfere with the agonist action of histamine at the H1 receptor and are administered to attenuate inflammatory process in order to treat conditions such as allergic rhinitis, allergic conjunctivitis, and urticaria. H1-antihistamines act on H1 receptors in T-cells to inhibit the immune response, in blood vessels to constrict dilated blood vessels, and in smooth muscles of lungs and intestines to relax those muscles. H1-antihistamines interfere with the agonist action of histamine at the H1 receptor and are administered to attenuate inflammatory process in order to treat conditions such as allergic rhinitis, allergic conjunctivitis, and urticaria. Reducing the activity of the NF-κB immune response transcription factor through the phospholipase C and the phosphatidylinositol (PIP2) signalling pathways also decreases antigen presentation and the expression of pro-inflammatory cytokines, cell adhesion molecules, and chemotactic factors. Furthermore, lowering calcium ion concentration leads to increased mast cell stability which reduces further histamine release. First-generation antihistamines readily cross the blood-brain barrier and cause sedation and other adverse central nervous system (CNS) effects (e.g. nervousness and insomnia). Second-generation antihistamines are more selective for H1-receptors of the peripheral nervous system (PNS) and do not cross the blood-brain barrier. Consequently, these newer drugs elicit fewer adverse drug reactions.

Proteins:
Nuclear factor NF-kappa-B p105 subunit (NFKB1, P19838); Inositol 1,4,5-trisphosphate receptor type 1 (ITPR1, Q14643); Protein kinase C alpha type (PRKCA, P17252); Voltage-dependent P/Q-type calcium channel subunit alpha-1A (CACNA1A, O00555); Voltage-dependent L-type calcium channel subunit beta-1 (CACNB1, Q02641); Voltage-dependent calcium channel subunit alpha-2/delta-2 (CACNA2D2, Q9NY47); Histamine H1 receptor (HRH1, P35367); Phospholipase

Genes in the diagram:
PRKCB, GNAQ, PLCB1

Compounds and other labels in the diagram:
Antigen; Calcium; diacylglycerol; Histamine; Inhibition; Inositol 1,4,5-trisphosphate; Olopatadine; Phosphatidylinositol 4,5-bisphosphate; Protein

References:
PMID 22035879, PMID 7913608, PMID 2174351, PMID 31869110, PMID 11118617, PMID 10760467, PMID 9628581, PMID 7945203, PMID 7852357, PMID 7500840, PMID 11176968, PMID 10049321, PMID 8898206, PMID 1385409, PMID 1309651, PMID 7916667, PMID 9880589, PMID 10766861, PMID 10762351

Pathway: Olopatadine H1-Antihistamine Immune Response Action Pathway (SMP0175127)